MLLT1: pathway-derived functional interactions
Reactome functional interaction network. Organism: Homo sapiens.

MLLT1 is acted on by [catalysis, same complex, shared input] CCNK, CCNT1, CCNT2, CDK9.
MLLT1 is functionally linked, without direction, to [same complex, shared input] AFF4, CCNH, CDC73, CDK7, CTDP1, CTR9, EAF1, EAF2, ELL, ELOA, ELOA2, ELOB, ELOC, ERCC2, ERCC3, GTF2F1, GTF2F2, GTF2H1, GTF2H2, GTF2H3, GTF2H4, GTF2H5, IWS1, LEO1, MLLT3, MNAT1, NELFA, NELFB, NELFCD, NELFE, PAF1, POLR2A, POLR2B, POLR2C, POLR2D, POLR2E, POLR2F, POLR2G, POLR2H, POLR2I, POLR2J, POLR2K, POLR2L, RTF1, SKIC8, SSRP1, SUPT16H, SUPT4H1, SUPT5H, SUPT6H, TCEA1.
MLLT1 is functionally linked, without direction, to [shared input] NCBP1, NCBP2.